A KEGG ortholog group

Pathways
  MAPK signaling pathway - plant (map04016)

Functional classification
  KEGG Orthology (KO) > Brite Hierarchies > Protein families: metabolism > Protein kinases
  Enzymes > 2. Transferases > 2.7  Transferring phosphorus-containing groups > 2.7.11  Protein-serine/threonine kinases > 2.7.11.25  mitogen-activated protein kinase kinase kinase
  Protein kinases > Serine/threonine kinases: STE group > STE11 family

This ortholog is mitogen-activated protein kinase kinase kinase 2.
KEGG ortholog K20605
Symbol: MEKK2
EC: 2.7.11.25

Genes in model organisms
  Arabidopsis thaliana (thale cress): MAPKKK9

Cross-references
  GO: 0004709

References
  Kong Q et al. The MEKK1-MKK1/MKK2-MPK4 kinase cascade negatively regulates immunity mediated by a mitogen-activated protein kinase kinase kinase in Arabidopsis. Plant Cell 24:2225-36 (2012) PMID:22643122
